Curated chemical-gene interactions, Comparative Toxicogenomics Database
Organism: Rattus norvegicus

Interactions in context:
- LAMC3 protein alternative form results in increased susceptibility to the compound (PMID 31397872)
- RPS6 protein results in increased susceptibility to the compound (PMID 31397872)

Effects on cell and tissue processes:
- [LAMC3 protein alternative form results in increased susceptibility to the compound] which results in decreased germ cell development, in Testis (PMID 31397872)
- [RPS6 protein results in increased susceptibility to the compound] which results in decreased germ cell development, in Testis (PMID 31397872)
- [LAMC3 protein alternative form results in increased susceptibility to the compound] which results in decreased microtubule cytoskeleton organization, in Testis (PMID 31397872)
- [RPS6 protein results in increased susceptibility to the compound] which results in decreased microtubule cytoskeleton organization, in Testis (PMID 31397872)
- [LAMC3 protein alternative form results in increased susceptibility to the compound] which results in decreased spermatogenesis, in Testis (PMID 31397872)
- [RPS6 protein results in increased susceptibility to the compound] which results in decreased spermatogenesis, in Testis (PMID 31397872)

Compound: 1-(2,4-dichlorobenzyl)indazole-3-carbohydrazide (MeSH C432482)
